Organism: Homo sapiens

Receptors in cell-cell communication lists:
RYK (Inactive tyrosine-protein kinase RYK): listed by NicheNet v1; predicted

Ligand: CDHR1
Protein name: Cadherin-related family member 1